DEFB119 (Homo sapiens): relations recorded in Comparative Toxicogenomics Database

DEFB119 is affected by benzo[a]pyrene [PMID 27901495]; silicon dioxide [PMID 23806026].